Organism: Homo sapiens
Modification: phosphorylation

Substrates and sites (the sources may list a subunit or partner of the modifying enzyme):
HPD: Thr382 [REACH, SIGNOR, Sparser; PMID 31537781]
[this protein]: Thr382 [PhosphoSite]

Enzyme: STK33
Protein name: Serine/threonine-protein kinase 33